ZNF786: pathway-derived functional interactions
Reactome functional interaction network. Organism: Homo sapiens.

- ZNF786 is acted on by [expression control] CTCF, EGR1, RAD21.